G protein beta-gamma dimer (GNB2, GNG4)
Homo sapiens, CORUM

Synonyms: GNG4-GNB2 complex
Functions: signal transduction; regulation of G protein-coupled receptor signaling pathway
Cell line: HEK 293T cells
Purification: affinity chromatography technology
Reference: PMID 19376773

Subunits (2):
- GNG4 (G protein subunit gamma 4): Guanine nucleotide-binding protein G(I)/G(S)/G(O) subunit gamma-4
- GNB2 (G protein subunit beta 2): Guanine nucleotide-binding protein G(I)/G(S)/G(T) subunit beta-2
